# methanogen homocitrate synthase
KEGG ortholog K10977
Symbol: aksA
EC: 2.3.3.14, 2.3.3.-

[Reactions catalysed]
* Acetyl-CoA + H2O + 2-Oxoglutarate <=> (R)-2-Hydroxybutane-1,2,4-tricarboxylate + CoA (R00271)
* 2-Oxoglutarate + Acetyl-CoA <=> trans-Homoaconitate + CoA (R08213)
* 2-Oxoadipate + Acetyl-CoA + H2O <=> (R)-(Homo)2-citrate + CoA (R08331)
* 2-Oxopimelate + Acetyl-CoA + H2O <=> (R)-(Homo)3-citrate + CoA (R08332)

[Pathways]
* Lysine biosynthesis (map00300)
* Pyruvate metabolism (map00620)
* Methane metabolism (map00680)
* Metabolic pathways (map01100)
* Biosynthesis of secondary metabolites (map01110)
* Microbial metabolism in diverse environments (map01120)
* 2-Oxocarboxylic acid metabolism (map01210)
* Biosynthesis of amino acids (map01230)
* Biosynthesis of cofactors (map01240)

[Modules]
* 2-Oxocarboxylic acid chain extension, 2-oxoglutarate => 2-oxoadipate => 2-oxopimelate => 2-oxosuberate (M00608)

[Functional classification]
* Enzymes > 2. Transferases > 2.3  Acyltransferases > 2.3.3  Acyl groups converted into alkyl groups on transfer > 2.3.3.14  homocitrate synthase
* Enzymes of 2-oxocarboxylic acid metabolism [br01601.html] > 2-Oxoacid chain elongation

[Cross-references]
* COG: COG0119
* GO: 0004410

[References]
* Howell DM et al. Alpha-keto acid chain elongation reactions involved in the biosynthesis of coenzyme B (7-mercaptoheptanoyl threonine phosphate) in methanogenic Archaea. Biochemistry 37:10108-17 (1998) PMID:9665716
